Taz1p (UniProt N1NWI7) (part 23 of 35)

Organism: Saccharomyces cerevisiae S288C

Reactions:
2-MLCL(16:0/16:0/16:0/0:0) => CL(16:1(9Z)/16:1(11Z)/16:1(9Z)/24:1(9Z)) => CL(16:1(9Z)/16:1(11Z)/16:1(9Z)/24:1(9Z))
2-MLCL(16:0/16:0/16:0/0:0) => CL(16:1(9Z)/16:1(11Z)/18:0/18:1(11Z))
2-MLCL(16:0/16:0/16:0/0:0) => CL(16:1(9Z)/16:1(11Z)/18:0/18:1(9Z)) => CL(16:1(9Z)/16:1(11Z)/18:0/18:1(9Z))
2-MLCL(16:0/16:0/16:0/0:0) => CL(16:1(9Z)/16:1(11Z)/18:0/20:0) => CL(16:1(9Z)/16:1(11Z)/18:0/20:0)
2-MLCL(16:0/16:0/16:0/0:0) => CL(16:1(9Z)/16:1(11Z)/18:0/20:1(11Z))
2-MLCL(16:0/16:0/16:0/0:0) => CL(16:1(9Z)/16:1(11Z)/18:0/20:1(13Z))
2-MLCL(16:0/16:0/16:0/0:0) => CL(16:1(9Z)/16:1(11Z)/18:0/22:0) => CL(16:1(9Z)/16:1(11Z)/18:0/22:0)
2-MLCL(16:0/16:0/16:0/0:0) => CL(16:1(9Z)/16:1(11Z)/18:0/22:1(11Z)) => CL(16:1(9Z)/16:1(11Z)/18:0/22:1(11Z))
2-MLCL(16:0/16:0/16:0/0:0) => CL(16:1(9Z)/16:1(11Z)/18:0/22:1(9Z)) => CL(16:1(9Z)/16:1(11Z)/18:0/22:1(9Z))
2-MLCL(16:0/16:0/16:0/0:0) => CL(16:1(9Z)/16:1(11Z)/18:1(11Z)/20:0)
2-MLCL(16:0/16:0/16:0/0:0) => CL(16:1(9Z)/16:1(11Z)/18:1(11Z)/20:1(11Z))
2-MLCL(16:0/16:0/16:0/0:0) => CL(16:1(9Z)/16:1(11Z)/18:1(11Z)/20:1(13Z)) => CL(16:1(9Z)/16:1(11Z)/18:1(11Z)/20:1(13Z))
2-MLCL(16:0/16:0/16:0/0:0) => CL(16:1(9Z)/16:1(11Z)/18:1(11Z)/22:0)
2-MLCL(16:0/16:0/16:0/0:0) => CL(16:1(9Z)/16:1(11Z)/18:1(11Z)/22:1(11Z)) => CL(16:1(9Z)/16:1(11Z)/18:1(11Z)/22:1(11Z))
2-MLCL(16:0/16:0/16:0/0:0) => CL(16:1(9Z)/16:1(11Z)/18:1(11Z)/22:1(9Z)) => CL(16:1(9Z)/16:1(11Z)/18:1(11Z)/22:1(9Z))
2-MLCL(16:0/16:0/16:0/0:0) => CL(16:1(9Z)/16:1(11Z)/18:1(9Z)/20:0) => CL(16:1(9Z)/16:1(11Z)/18:1(9Z)/20:0)
2-MLCL(16:0/16:0/16:0/0:0) => CL(16:1(9Z)/16:1(11Z)/18:1(9Z)/20:1(11Z)) => CL(16:1(9Z)/16:1(11Z)/18:1(9Z)/20:1(11Z))
2-MLCL(16:0/16:0/16:0/0:0) => CL(16:1(9Z)/16:1(11Z)/18:1(9Z)/20:1(13Z))
2-MLCL(16:0/16:0/16:0/0:0) => CL(16:1(9Z)/16:1(11Z)/18:1(9Z)/22:0)
2-MLCL(16:0/16:0/16:0/0:0) => CL(16:1(9Z)/16:1(11Z)/18:1(9Z)/22:1(11Z))
2-MLCL(16:0/16:0/16:0/0:0) => CL(16:1(9Z)/16:1(11Z)/18:1(9Z)/22:1(9Z))
2-MLCL(16:0/16:0/16:0/0:0) => CL(16:1(9Z)/16:1(11Z)/20:0/20:1(11Z))
2-MLCL(16:0/16:0/16:0/0:0) => CL(16:1(9Z)/16:1(11Z)/20:0/20:1(13Z)) => CL(16:1(9Z)/16:1(11Z)/20:0/20:1(13Z))
2-MLCL(16:0/16:0/16:0/0:0) => CL(16:1(9Z)/16:1(9Z)/16:1(11Z)/16:1(11Z)) => CL(16:1(9Z)/16:1(9Z)/16:1(11Z)/16:1(11Z))
2-MLCL(16:0/16:0/16:0/0:0) => CL(16:1(9Z)/16:1(9Z)/16:1(11Z)/16:1(9Z))
2-MLCL(16:0/16:0/16:0/0:0) => CL(16:1(9Z)/16:1(9Z)/16:1(11Z)/18:0) => CL(16:1(9Z)/16:1(9Z)/16:1(11Z)/18:0)
2-MLCL(16:0/16:0/16:0/0:0) => CL(16:1(9Z)/16:1(9Z)/16:1(11Z)/18:1(11Z))
2-MLCL(16:0/16:0/16:0/0:0) => CL(16:1(9Z)/16:1(9Z)/16:1(11Z)/18:1(9Z)) => CL(16:1(9Z)/16:1(9Z)/16:1(11Z)/18:1(9Z))
2-MLCL(16:0/16:0/16:0/0:0) => CL(16:1(9Z)/16:1(9Z)/16:1(11Z)/20:0)

Pathways:
Cardiolipin Biosynthesis (PW002431); Cardiolipin Biosynthesis CL(10:0/10:0/10:0/28:0) (PW003484); Cardiolipin Biosynthesis CL(10:0/10:0/10:0/30:0) (PW003501); Cardiolipin Biosynthesis CL(10:0/10:0/12:0/26:0) (PW003502); Cardiolipin Biosynthesis CL(10:0/10:0/12:0/28:0) (PW003503)

Metabolites:
CL(10:0/10:0/10:0/28:0); CL(10:0/10:0/10:0/30:0); CL(10:0/10:0/12:0/26:0); CL(10:0/10:0/12:0/28:0); CL(10:0/10:0/12:0/28:1(11Z)); CL(10:0/10:0/12:0/28:1(9Z)); CL(10:0/10:0/12:0/30:0); CL(10:0/10:0/14:0/24:0); CL(10:0/10:0/14:0/26:0); CL(10:0/10:0/14:0/26:1(11Z)); CL(10:0/10:0/14:0/26:1(9Z)); CL(10:0/10:0/14:0/28:0); CL(10:0/10:0/14:0/28:1(11Z)); CL(10:0/10:0/14:0/28:1(9Z)); CL(10:0/10:0/14:0/30:0); CL(10:0/10:0/14:1(11Z)/26:0); CL(10:0/10:0/14:1(11Z)/26:1(11Z)); CL(10:0/10:0/14:1(11Z)/26:1(9Z)); CL(10:0/10:0/14:1(11Z)/28:0); CL(10:0/10:0/14:1(11Z)/28:1(11Z)); CL(10:0/10:0/14:1(11Z)/28:1(9Z)); CL(10:0/10:0/14:1(11Z)/30:0); CL(10:0/10:0/14:1(9Z)/26:0); CL(10:0/10:0/14:1(9Z)/26:1(11Z)); CL(10:0/10:0/14:1(9Z)/26:1(9Z)); CL(10:0/10:0/14:1(9Z)/28:0); CL(10:0/10:0/14:1(9Z)/28:1(11Z)); CL(10:0/10:0/14:1(9Z)/28:1(9Z)); CL(10:0/10:0/14:1(9Z)/30:0); CL(10:0/10:0/15:0/25:0); CL(10:0/10:0/15:0/25:1(11Z)); CL(10:0/10:0/15:0/25:1(9Z)); CL(10:0/10:0/15:0/27:0); CL(10:0/10:0/15:0/27:1(11Z)); CL(10:0/10:0/15:0/27:1(9Z)); CL(10:0/10:0/15:0/29:0); CL(10:0/10:0/15:1(11Z)/25:0); CL(10:0/10:0/15:1(11Z)/25:1(11Z)); CL(10:0/10:0/15:1(11Z)/25:1(9Z)); CL(10:0/10:0/15:1(11Z)/27:0); CL(10:0/10:0/15:1(11Z)/27:1(11Z)); CL(10:0/10:0/15:1(11Z)/27:1(9Z)); CL(10:0/10:0/15:1(11Z)/29:0); CL(10:0/10:0/15:1(9Z)/25:0); CL(10:0/10:0/15:1(9Z)/25:1(11Z)); CL(10:0/10:0/15:1(9Z)/25:1(9Z)); CL(10:0/10:0/15:1(9Z)/27:0); CL(10:0/10:0/15:1(9Z)/27:1(11Z)); CL(10:0/10:0/15:1(9Z)/27:1(9Z)); CL(10:0/10:0/15:1(9Z)/29:0); CL(10:0/10:0/16:0/22:0); CL(10:0/10:0/16:0/24:0); CL(10:0/10:0/16:0/24:1(11Z)); CL(10:0/10:0/16:0/24:1(9Z)); CL(10:0/10:0/16:0/26:0); CL(10:0/10:0/16:0/26:1(11Z)); CL(10:0/10:0/16:0/26:1(9Z)); CL(10:0/10:0/16:0/28:0); CL(10:0/10:0/16:0/28:1(11Z)); CL(10:0/10:0/16:0/28:1(9Z)); CL(10:0/10:0/16:0/30:0); CL(10:0/10:0/16:1(11Z)/24:0); CL(10:0/10:0/16:1(11Z)/24:1(11Z)); CL(10:0/10:0/16:1(11Z)/24:1(9Z)); CL(10:0/10:0/16:1(11Z)/26:0); CL(10:0/10:0/16:1(11Z)/26:1(11Z)); CL(10:0/10:0/16:1(11Z)/26:1(9Z)); CL(10:0/10:0/16:1(11Z)/28:0); CL(10:0/10:0/16:1(11Z)/28:1(11Z)); CL(10:0/10:0/16:1(11Z)/28:1(9Z)); CL(10:0/10:0/16:1(11Z)/30:0); CL(10:0/10:0/16:1(9Z)/24:0); CL(10:0/10:0/16:1(9Z)/24:1(11Z)); CL(10:0/10:0/16:1(9Z)/24:1(9Z)); CL(10:0/10:0/16:1(9Z)/26:0); CL(10:0/10:0/16:1(9Z)/26:1(11Z)); CL(10:0/10:0/16:1(9Z)/26:1(9Z)); CL(10:0/10:0/16:1(9Z)/28:0); CL(10:0/10:0/16:1(9Z)/28:1(11Z)); CL(10:0/10:0/16:1(9Z)/28:1(9Z)); CL(10:0/10:0/16:1(9Z)/30:0); CL(10:0/10:0/18:0/20:0); CL(10:0/10:0/18:0/22:0); CL(10:0/10:0/18:0/22:1(11Z)); CL(10:0/10:0/18:0/22:1(9Z)); CL(10:0/10:0/18:0/24:0); CL(10:0/10:0/18:0/24:1(11Z)); CL(10:0/10:0/18:0/24:1(9Z)); CL(10:0/10:0/18:0/26:0); CL(10:0/10:0/18:0/26:1(11Z)); CL(10:0/10:0/18:0/26:1(9Z)); CL(10:0/10:0/18:0/28:0); CL(10:0/10:0/18:0/28:1(11Z)); CL(10:0/10:0/18:0/28:1(9Z)); CL(10:0/10:0/18:0/30:0); CL(10:0/10:0/18:1(11Z)/22:0); CL(10:0/10:0/18:1(11Z)/22:1(11Z)); CL(10:0/10:0/18:1(11Z)/22:1(9Z)); CL(10:0/10:0/18:1(11Z)/24:0); CL(10:0/10:0/18:1(11Z)/24:1(11Z)); CL(10:0/10:0/18:1(11Z)/24:1(9Z)); CL(10:0/10:0/18:1(11Z)/26:0); CL(10:0/10:0/18:1(11Z)/26:1(11Z)); CL(10:0/10:0/18:1(11Z)/26:1(9Z)); CL(10:0/10:0/18:1(11Z)/28:0); CL(10:0/10:0/18:1(11Z)/28:1(11Z)); CL(10:0/10:0/18:1(11Z)/28:1(9Z)); CL(10:0/10:0/18:1(11Z)/30:0); CL(10:0/10:0/18:1(9Z)/22:0); CL(10:0/10:0/18:1(9Z)/22:1(11Z)); CL(10:0/10:0/18:1(9Z)/22:1(9Z)); CL(10:0/10:0/18:1(9Z)/24:0); CL(10:0/10:0/18:1(9Z)/24:1(11Z)); CL(10:0/10:0/18:1(9Z)/24:1(9Z)); CL(10:0/10:0/18:1(9Z)/26:0); CL(10:0/10:0/18:1(9Z)/26:1(11Z)); CL(10:0/10:0/18:1(9Z)/26:1(9Z)); CL(10:0/10:0/18:1(9Z)/28:0); CL(10:0/10:0/18:1(9Z)/28:1(11Z)); CL(10:0/10:0/18:1(9Z)/28:1(9Z)); CL(10:0/10:0/18:1(9Z)/30:0); CL(10:0/10:0/20:0/20:1(11Z)); CL(10:0/10:0/20:0/20:1(13Z)); CL(10:0/10:0/20:0/22:0); CL(10:0/10:0/20:0/22:1(11Z)); CL(10:0/10:0/20:0/22:1(9Z)); CL(10:0/10:0/20:0/24:0); CL(10:0/10:0/20:0/24:1(11Z)); CL(10:0/10:0/20:0/24:1(9Z)); CL(10:0/10:0/20:0/26:0); CL(10:0/10:0/20:0/26:1(11Z)); CL(10:0/10:0/20:0/26:1(9Z)); CL(10:0/10:0/20:0/28:0); CL(10:0/10:0/20:0/28:1(11Z)); CL(10:0/10:0/20:0/28:1(9Z)); CL(10:0/10:0/20:0/30:0); CL(10:0/10:0/20:1(11Z)/22:0); CL(10:0/10:0/20:1(11Z)/22:1(11Z)); CL(10:0/10:0/20:1(11Z)/22:1(9Z)); CL(10:0/10:0/20:1(11Z)/24:0); CL(10:0/10:0/20:1(11Z)/24:1(11Z)); CL(10:0/10:0/20:1(11Z)/24:1(9Z)); CL(10:0/10:0/20:1(11Z)/26:0); CL(10:0/10:0/20:1(11Z)/26:1(11Z)); CL(10:0/10:0/20:1(11Z)/26:1(9Z)); CL(10:0/10:0/20:1(11Z)/28:0); CL(10:0/10:0/20:1(11Z)/28:1(11Z)); CL(10:0/10:0/20:1(11Z)/28:1(9Z)); CL(10:0/10:0/20:1(11Z)/30:0); CL(10:0/10:0/20:1(13Z)/22:0); CL(10:0/10:0/20:1(13Z)/22:1(11Z)); CL(10:0/10:0/20:1(13Z)/22:1(9Z)); CL(10:0/10:0/20:1(13Z)/24:0); CL(10:0/10:0/20:1(13Z)/24:1(11Z)); CL(10:0/10:0/20:1(13Z)/24:1(9Z)); CL(10:0/10:0/20:1(13Z)/26:0); CL(10:0/10:0/20:1(13Z)/26:1(11Z)); CL(10:0/10:0/20:1(13Z)/26:1(9Z)); CL(10:0/10:0/20:1(13Z)/28:0); CL(10:0/10:0/20:1(13Z)/28:1(11Z)); CL(10:0/10:0/20:1(13Z)/28:1(9Z)); CL(10:0/10:0/20:1(13Z)/30:0); CL(10:0/10:0/22:0/22:1(11Z)); CL(10:0/10:0/22:0/22:1(9Z)); CL(10:0/10:0/22:0/24:0); CL(10:0/10:0/22:0/24:1(11Z)); CL(10:0/10:0/22:0/24:1(9Z)); CL(10:0/10:0/22:0/26:0); CL(10:0/10:0/22:0/26:1(11Z)); CL(10:0/10:0/22:0/26:1(9Z)); CL(10:0/10:0/22:0/28:0); CL(10:0/10:0/22:0/28:1(11Z)); CL(10:0/10:0/22:0/28:1(9Z)); CL(10:0/10:0/22:0/30:0); CL(10:0/10:0/22:1(11Z)/24:0); CL(10:0/10:0/22:1(11Z)/24:1(11Z)); CL(10:0/10:0/22:1(11Z)/24:1(9Z)); CL(10:0/10:0/22:1(11Z)/26:0); CL(10:0/10:0/22:1(11Z)/26:1(11Z)); CL(10:0/10:0/22:1(11Z)/26:1(9Z)); CL(10:0/10:0/22:1(11Z)/28:0); CL(10:0/10:0/22:1(11Z)/28:1(11Z)); CL(10:0/10:0/22:1(11Z)/28:1(9Z)); CL(10:0/10:0/22:1(11Z)/30:0); CL(10:0/10:0/22:1(9Z)/24:0); CL(10:0/10:0/22:1(9Z)/24:1(11Z)); CL(10:0/10:0/22:1(9Z)/24:1(9Z)); CL(10:0/10:0/22:1(9Z)/26:0); CL(10:0/10:0/22:1(9Z)/26:1(11Z)); CL(10:0/10:0/22:1(9Z)/26:1(9Z)); CL(10:0/10:0/22:1(9Z)/28:0); CL(10:0/10:0/22:1(9Z)/28:1(11Z)); CL(10:0/10:0/22:1(9Z)/28:1(9Z)); CL(10:0/10:0/22:1(9Z)/30:0); CL(10:0/10:0/23:1(11Z)/25:0); CL(10:0/10:0/23:1(11Z)/25:1(11Z)); CL(10:0/10:0/23:1(11Z)/25:1(9Z)); CL(10:0/10:0/23:1(11Z)/27:0); CL(10:0/10:0/23:1(11Z)/27:1(11Z)); CL(10:0/10:0/23:1(11Z)/27:1(9Z)); CL(10:0/10:0/23:1(11Z)/29:0); CL(10:0/10:0/23:1(9Z)/25:0); CL(10:0/10:0/23:1(9Z)/25:1(11Z)); CL(10:0/10:0/23:1(9Z)/25:1(9Z)); CL(10:0/10:0/23:1(9Z)/27:0); CL(10:0/10:0/23:1(9Z)/27:1(11Z)); CL(10:0/10:0/23:1(9Z)/27:1(9Z)); CL(10:0/10:0/23:1(9Z)/29:0); CL(10:0/10:0/24:0/26:0); CL(10:0/10:0/24:0/26:1(11Z)); CL(10:0/10:0/24:0/26:1(9Z)); CL(10:0/10:0/24:0/28:0); CL(10:0/10:0/24:0/28:1(11Z)); CL(10:0/10:0/24:0/28:1(9Z)); CL(10:0/10:0/24:1(11Z)/24:0); CL(10:0/10:0/24:1(11Z)/26:0); CL(10:0/10:0/24:1(11Z)/26:1(11Z)); CL(10:0/10:0/24:1(11Z)/26:1(9Z)); CL(10:0/10:0/24:1(11Z)/28:0); CL(10:0/10:0/24:1(11Z)/28:1(11Z)); CL(10:0/10:0/24:1(11Z)/28:1(9Z)); CL(10:0/10:0/24:1(9Z)/24:0); CL(10:0/10:0/24:1(9Z)/26:0); CL(10:0/10:0/24:1(9Z)/26:1(11Z)); CL(10:0/10:0/24:1(9Z)/26:1(9Z)); CL(10:0/10:0/24:1(9Z)/28:0); CL(10:0/10:0/24:1(9Z)/28:1(11Z)); CL(10:0/10:0/24:1(9Z)/28:1(9Z)); CL(10:0/10:0/25:0/25:1(11Z)); CL(10:0/10:0/25:0/25:1(9Z)); CL(10:0/10:0/25:0/27:0); CL(10:0/10:0/25:0/27:1(11Z)); CL(10:0/10:0/25:0/27:1(9Z)); CL(10:0/10:0/25:1(11Z)/27:0); CL(10:0/10:0/25:1(11Z)/27:1(11Z)); CL(10:0/10:0/25:1(11Z)/27:1(9Z)); CL(10:0/10:0/25:1(9Z)/27:0); CL(10:0/10:0/25:1(9Z)/27:1(11Z)); CL(10:0/10:0/25:1(9Z)/27:1(9Z)); CL(10:0/10:0/26:0/26:1(11Z)); CL(10:0/10:0/26:0/26:1(9Z)); CL(10:0/12:0/12:0/24:0); CL(10:0/12:0/12:0/26:0); CL(10:0/12:0/12:0/26:1(11Z)); CL(10:0/12:0/12:0/26:1(9Z)); CL(10:0/12:0/12:0/28:0); CL(10:0/12:0/12:0/28:1(11Z)); CL(10:0/12:0/12:0/28:1(9Z)); CL(10:0/12:0/12:0/30:0); CL(10:0/12:0/14:0/22:0); CL(10:0/12:0/14:0/24:0); CL(10:0/12:0/14:0/24:1(11Z)); CL(10:0/12:0/14:0/24:1(9Z)); CL(10:0/12:0/14:0/26:0); CL(10:0/12:0/14:0/26:1(11Z)); CL(10:0/12:0/14:0/26:1(9Z)); CL(10:0/12:0/14:0/28:0); CL(10:0/12:0/14:0/28:1(11Z)); CL(10:0/12:0/14:0/28:1(9Z)); CL(10:0/12:0/14:0/30:0); CL(10:0/12:0/14:1(11Z)/24:0); CL(10:0/12:0/14:1(11Z)/24:1(11Z)); CL(10:0/12:0/14:1(11Z)/24:1(9Z)); CL(10:0/12:0/14:1(11Z)/26:0); CL(10:0/12:0/14:1(11Z)/26:1(11Z)); CL(10:0/12:0/14:1(11Z)/26:1(9Z)); CL(10:0/12:0/14:1(11Z)/28:0); CL(10:0/12:0/14:1(11Z)/28:1(11Z)); CL(10:0/12:0/14:1(11Z)/28:1(9Z)); CL(10:0/12:0/14:1(11Z)/30:0); CL(10:0/12:0/14:1(9Z)/24:0); CL(10:0/12:0/14:1(9Z)/24:1(11Z)); CL(10:0/12:0/14:1(9Z)/24:1(9Z)); CL(10:0/12:0/14:1(9Z)/26:0); CL(10:0/12:0/14:1(9Z)/26:1(11Z)); CL(10:0/12:0/14:1(9Z)/26:1(9Z)); CL(10:0/12:0/14:1(9Z)/28:0); CL(10:0/12:0/14:1(9Z)/28:1(11Z)); CL(10:0/12:0/14:1(9Z)/28:1(9Z)); CL(10:0/12:0/14:1(9Z)/30:0); CL(10:0/12:0/15:0/23:1(11Z)); CL(10:0/12:0/15:0/23:1(9Z)); CL(10:0/12:0/15:0/25:0); CL(10:0/12:0/15:0/25:1(11Z)); CL(10:0/12:0/15:0/25:1(9Z)); CL(10:0/12:0/15:0/27:0); CL(10:0/12:0/15:0/27:1(11Z)); CL(10:0/12:0/15:0/27:1(9Z)); CL(10:0/12:0/15:0/29:0); CL(10:0/12:0/15:1(11Z)/23:1(11Z)); CL(10:0/12:0/15:1(11Z)/23:1(9Z)); CL(10:0/12:0/15:1(11Z)/25:0); CL(10:0/12:0/15:1(11Z)/25:1(11Z)); CL(10:0/12:0/15:1(11Z)/25:1(9Z)); CL(10:0/12:0/15:1(11Z)/27:0); CL(10:0/12:0/15:1(11Z)/27:1(11Z)); CL(10:0/12:0/15:1(11Z)/27:1(9Z)); CL(10:0/12:0/15:1(11Z)/29:0); CL(10:0/12:0/15:1(9Z)/23:1(11Z)); CL(10:0/12:0/15:1(9Z)/23:1(9Z)); CL(10:0/12:0/15:1(9Z)/25:0); CL(10:0/12:0/15:1(9Z)/25:1(11Z)); CL(10:0/12:0/15:1(9Z)/25:1(9Z)); CL(10:0/12:0/15:1(9Z)/27:0); CL(10:0/12:0/15:1(9Z)/27:1(11Z)); CL(10:0/12:0/15:1(9Z)/27:1(9Z)); CL(10:0/12:0/15:1(9Z)/29:0); CL(10:0/12:0/16:0/20:0); CL(10:0/12:0/16:0/22:0); CL(10:0/12:0/16:0/22:1(11Z)); CL(10:0/12:0/16:0/22:1(9Z)); CL(10:0/12:0/16:0/24:0); CL(10:0/12:0/16:0/24:1(11Z)); CL(10:0/12:0/16:0/24:1(9Z)); CL(10:0/12:0/16:0/26:0); CL(10:0/12:0/16:0/26:1(11Z)); CL(10:0/12:0/16:0/26:1(9Z)); CL(10:0/12:0/16:0/28:0); CL(10:0/12:0/16:0/28:1(11Z)); CL(10:0/12:0/16:0/28:1(9Z)); CL(10:0/12:0/16:0/30:0); CL(10:0/12:0/16:1(11Z)/22:0); CL(10:0/12:0/16:1(11Z)/22:1(11Z)); CL(10:0/12:0/16:1(11Z)/22:1(9Z)); CL(10:0/12:0/16:1(11Z)/24:0); CL(10:0/12:0/16:1(11Z)/24:1(11Z)); CL(10:0/12:0/16:1(11Z)/24:1(9Z)); CL(10:0/12:0/16:1(11Z)/26:0); CL(10:0/12:0/16:1(11Z)/26:1(11Z)); CL(10:0/12:0/16:1(11Z)/26:1(9Z)); CL(10:0/12:0/16:1(11Z)/28:0); CL(10:0/12:0/16:1(11Z)/28:1(11Z)); CL(10:0/12:0/16:1(11Z)/28:1(9Z)); CL(10:0/12:0/16:1(11Z)/30:0); CL(10:0/12:0/16:1(9Z)/22:0); CL(10:0/12:0/16:1(9Z)/22:1(11Z)); CL(10:0/12:0/16:1(9Z)/22:1(9Z)); CL(10:0/12:0/16:1(9Z)/24:0); CL(10:0/12:0/16:1(9Z)/24:1(11Z)); CL(10:0/12:0/16:1(9Z)/24:1(9Z)); CL(10:0/12:0/16:1(9Z)/26:0); CL(10:0/12:0/16:1(9Z)/26:1(11Z)); CL(10:0/12:0/16:1(9Z)/26:1(9Z)); CL(10:0/12:0/16:1(9Z)/28:0); CL(10:0/12:0/16:1(9Z)/28:1(11Z)); CL(10:0/12:0/16:1(9Z)/28:1(9Z)); CL(10:0/12:0/16:1(9Z)/30:0); CL(10:0/12:0/18:0/18:0); CL(10:0/12:0/18:0/20:0); CL(10:0/12:0/18:0/20:1(11Z)); CL(10:0/12:0/18:0/20:1(13Z)); CL(10:0/12:0/18:0/22:0); CL(10:0/12:0/18:0/22:1(11Z)); CL(10:0/12:0/18:0/22:1(9Z)); CL(10:0/12:0/18:0/24:0); CL(10:0/12:0/18:0/24:1(11Z)); CL(10:0/12:0/18:0/24:1(9Z)); CL(10:0/12:0/18:0/26:0); CL(10:0/12:0/18:0/26:1(11Z)); CL(10:0/12:0/18:0/26:1(9Z)); CL(10:0/12:0/18:0/28:0); CL(10:0/12:0/18:0/28:1(11Z)); CL(10:0/12:0/18:0/28:1(9Z)); CL(10:0/12:0/18:0/30:0); CL(10:0/12:0/18:1(11Z)/20:0); CL(10:0/12:0/18:1(11Z)/20:1(11Z)); CL(10:0/12:0/18:1(11Z)/20:1(13Z)); CL(10:0/12:0/18:1(11Z)/22:0); CL(10:0/12:0/18:1(11Z)/22:1(11Z)); CL(10:0/12:0/18:1(11Z)/22:1(9Z)); CL(10:0/12:0/18:1(11Z)/24:0); CL(10:0/12:0/18:1(11Z)/24:1(11Z)); CL(10:0/12:0/18:1(11Z)/24:1(9Z)); CL(10:0/12:0/18:1(11Z)/26:0); CL(10:0/12:0/18:1(11Z)/26:1(11Z)); CL(10:0/12:0/18:1(11Z)/26:1(9Z)); CL(10:0/12:0/18:1(11Z)/28:0); CL(10:0/12:0/18:1(11Z)/28:1(11Z)); CL(10:0/12:0/18:1(11Z)/28:1(9Z)); CL(10:0/12:0/18:1(11Z)/30:0); CL(10:0/12:0/18:1(9Z)/20:0); CL(10:0/12:0/18:1(9Z)/20:1(11Z)); CL(10:0/12:0/18:1(9Z)/20:1(13Z)); CL(10:0/12:0/18:1(9Z)/22:0); CL(10:0/12:0/18:1(9Z)/22:1(11Z)); CL(10:0/12:0/18:1(9Z)/22:1(9Z)); CL(10:0/12:0/18:1(9Z)/24:0); CL(10:0/12:0/18:1(9Z)/24:1(11Z)); CL(10:0/12:0/18:1(9Z)/24:1(9Z)); CL(10:0/12:0/18:1(9Z)/26:0); CL(10:0/12:0/18:1(9Z)/26:1(11Z)); CL(10:0/12:0/18:1(9Z)/26:1(9Z)); CL(10:0/12:0/18:1(9Z)/28:0); CL(10:0/12:0/18:1(9Z)/28:1(11Z)); CL(10:0/12:0/18:1(9Z)/28:1(9Z)); CL(10:0/12:0/18:1(9Z)/30:0); CL(10:0/12:0/20:0/20:0); CL(10:0/12:0/20:0/20:1(11Z)); CL(10:0/12:0/20:0/20:1(13Z)); CL(10:0/12:0/20:0/22:0); CL(10:0/12:0/20:0/22:1(11Z)); CL(10:0/12:0/20:0/22:1(9Z)); CL(10:0/12:0/20:0/24:0); CL(10:0/12:0/20:0/24:1(11Z)); CL(10:0/12:0/20:0/24:1(9Z)); CL(10:0/12:0/20:0/26:0); CL(10:0/12:0/20:0/26:1(11Z)); CL(10:0/12:0/20:0/26:1(9Z)); CL(10:0/12:0/20:0/28:0); CL(10:0/12:0/20:0/28:1(11Z)); CL(10:0/12:0/20:0/28:1(9Z)); CL(10:0/12:0/20:0/30:0); CL(10:0/12:0/20:1(11Z)/20:1(11Z)); CL(10:0/12:0/20:1(11Z)/20:1(13Z)); CL(10:0/12:0/20:1(11Z)/22:0); CL(10:0/12:0/20:1(11Z)/22:1(11Z)); CL(10:0/12:0/20:1(11Z)/22:1(9Z)); CL(10:0/12:0/20:1(11Z)/24:0); CL(10:0/12:0/20:1(11Z)/24:1(11Z)); CL(10:0/12:0/20:1(11Z)/24:1(9Z)); CL(10:0/12:0/20:1(11Z)/26:0); CL(10:0/12:0/20:1(11Z)/26:1(11Z)); CL(10:0/12:0/20:1(11Z)/26:1(9Z)); CL(10:0/12:0/20:1(11Z)/28:0); CL(10:0/12:0/20:1(11Z)/28:1(11Z)); CL(10:0/12:0/20:1(11Z)/28:1(9Z)); CL(10:0/12:0/20:1(11Z)/30:0); CL(10:0/12:0/20:1(13Z)/20:1(11Z)); CL(10:0/12:0/20:1(13Z)/20:1(13Z)); CL(10:0/12:0/20:1(13Z)/22:0); CL(10:0/12:0/20:1(13Z)/22:1(11Z)); CL(10:0/12:0/20:1(13Z)/22:1(9Z)); CL(10:0/12:0/20:1(13Z)/24:0); CL(10:0/12:0/20:1(13Z)/24:1(11Z)); CL(10:0/12:0/20:1(13Z)/24:1(9Z)); CL(10:0/12:0/20:1(13Z)/26:0); CL(10:0/12:0/20:1(13Z)/26:1(11Z)); CL(10:0/12:0/20:1(13Z)/26:1(9Z)); CL(10:0/12:0/20:1(13Z)/28:0); CL(10:0/12:0/20:1(13Z)/28:1(11Z)); CL(10:0/12:0/20:1(13Z)/28:1(9Z)); CL(10:0/12:0/20:1(13Z)/30:0); CL(10:0/12:0/22:0/22:0); CL(10:0/12:0/22:0/22:1(11Z)); CL(10:0/12:0/22:0/22:1(9Z)); CL(10:0/12:0/22:0/24:0); CL(10:0/12:0/22:0/24:1(11Z)); CL(10:0/12:0/22:0/24:1(9Z)); CL(10:0/12:0/22:0/26:0); CL(10:0/12:0/22:0/26:1(11Z)); CL(10:0/12:0/22:0/26:1(9Z)); CL(10:0/12:0/22:0/28:0); CL(10:0/12:0/22:0/28:1(11Z)); CL(10:0/12:0/22:0/28:1(9Z)); CL(10:0/12:0/22:1(11Z)/22:1(11Z)); CL(10:0/12:0/22:1(11Z)/22:1(9Z)); CL(10:0/12:0/22:1(11Z)/24:0); CL(10:0/12:0/22:1(11Z)/24:1(11Z)); CL(10:0/12:0/22:1(11Z)/24:1(9Z)); CL(10:0/12:0/22:1(11Z)/26:0); CL(10:0/12:0/22:1(11Z)/26:1(11Z)); CL(10:0/12:0/22:1(11Z)/26:1(9Z)); CL(10:0/12:0/22:1(11Z)/28:0); CL(10:0/12:0/22:1(11Z)/28:1(11Z)); CL(10:0/12:0/22:1(11Z)/28:1(9Z)); CL(10:0/12:0/22:1(9Z)/22:1(11Z)); CL(10:0/12:0/22:1(9Z)/22:1(9Z)); CL(10:0/12:0/22:1(9Z)/24:0); CL(10:0/12:0/22:1(9Z)/24:1(11Z)); CL(10:0/12:0/22:1(9Z)/24:1(9Z)); CL(10:0/12:0/22:1(9Z)/26:0); CL(10:0/12:0/22:1(9Z)/26:1(11Z)); CL(10:0/12:0/22:1(9Z)/26:1(9Z)); CL(10:0/12:0/22:1(9Z)/28:0); CL(10:0/12:0/22:1(9Z)/28:1(11Z)); CL(10:0/12:0/22:1(9Z)/28:1(9Z)); CL(10:0/12:0/23:1(11Z)/23:1(11Z)); CL(10:0/12:0/23:1(11Z)/23:1(9Z)); CL(10:0/12:0/23:1(11Z)/25:0); CL(10:0/12:0/23:1(11Z)/25:1(11Z)); CL(10:0/12:0/23:1(11Z)/25:1(9Z)); CL(10:0/12:0/23:1(11Z)/27:0); CL(10:0/12:0/23:1(11Z)/27:1(11Z)); CL(10:0/12:0/23:1(11Z)/27:1(9Z)); CL(10:0/12:0/23:1(9Z)/23:1(11Z)); CL(10:0/12:0/23:1(9Z)/23:1(9Z)); CL(10:0/12:0/23:1(9Z)/25:0); CL(10:0/12:0/23:1(9Z)/25:1(11Z)); CL(10:0/12:0/23:1(9Z)/25:1(9Z)); CL(10:0/12:0/23:1(9Z)/27:0); CL(10:0/12:0/23:1(9Z)/27:1(11Z)); CL(10:0/12:0/23:1(9Z)/27:1(9Z)); CL(10:0/12:0/24:0/24:0); CL(10:0/12:0/24:0/26:0); CL(10:0/12:0/24:0/26:1(11Z)); CL(10:0/12:0/24:0/26:1(9Z)); CL(10:0/12:0/24:1(11Z)/24:0); CL(10:0/12:0/24:1(11Z)/24:1(11Z)); CL(10:0/12:0/24:1(11Z)/24:1(9Z)); CL(10:0/12:0/24:1(11Z)/26:0); CL(10:0/12:0/24:1(11Z)/26:1(11Z)); CL(10:0/12:0/24:1(11Z)/26:1(9Z)); CL(10:0/12:0/24:1(9Z)/24:0); CL(10:0/12:0/24:1(9Z)/24:1(11Z)); CL(10:0/12:0/24:1(9Z)/24:1(9Z)); CL(10:0/12:0/24:1(9Z)/26:0); CL(10:0/12:0/24:1(9Z)/26:1(11Z)); CL(10:0/12:0/24:1(9Z)/26:1(9Z)); CL(10:0/12:0/25:0/25:0); CL(10:0/12:0/25:0/25:1(11Z)); CL(10:0/12:0/25:0/25:1(9Z)); CL(10:0/12:0/25:1(11Z)/25:1(11Z)); CL(10:0/12:0/25:1(11Z)/25:1(9Z)); CL(10:0/12:0/25:1(9Z)/25:1(11Z)); CL(10:0/12:0/25:1(9Z)/25:1(9Z)); CL(10:0/14:0/14:0/20:0); CL(10:0/14:0/14:0/22:0); CL(10:0/14:0/14:0/22:1(11Z)); CL(10:0/14:0/14:0/22:1(9Z)); CL(10:0/14:0/14:0/24:0); CL(10:0/14:0/14:0/24:1(11Z)); CL(10:0/14:0/14:0/24:1(9Z)); CL(10:0/14:0/14:0/26:0); CL(10:0/14:0/14:0/26:1(11Z)); CL(10:0/14:0/14:0/26:1(9Z)); CL(10:0/14:0/14:0/28:0); CL(10:0/14:0/14:0/28:1(11Z)); CL(10:0/14:0/14:0/28:1(9Z)); CL(10:0/14:0/14:0/30:0); CL(10:0/14:0/14:1(11Z)/22:0); CL(10:0/14:0/14:1(11Z)/22:1(11Z)); CL(10:0/14:0/14:1(11Z)/22:1(9Z)); CL(10:0/14:0/14:1(11Z)/24:0); CL(10:0/14:0/14:1(11Z)/24:1(11Z)); CL(10:0/14:0/14:1(11Z)/24:1(9Z)); CL(10:0/14:0/14:1(11Z)/26:0); CL(10:0/14:0/14:1(11Z)/26:1(11Z)); CL(10:0/14:0/14:1(11Z)/26:1(9Z)); CL(10:0/14:0/14:1(11Z)/28:0); CL(10:0/14:0/14:1(11Z)/28:1(11Z)); CL(10:0/14:0/14:1(11Z)/28:1(9Z)); CL(10:0/14:0/14:1(11Z)/30:0); CL(10:0/14:0/14:1(9Z)/22:0); CL(10:0/14:0/14:1(9Z)/22:1(11Z)); CL(10:0/14:0/14:1(9Z)/22:1(9Z)); CL(10:0/14:0/14:1(9Z)/24:0); CL(10:0/14:0/14:1(9Z)/24:1(11Z)); CL(10:0/14:0/14:1(9Z)/24:1(9Z)); CL(10:0/14:0/14:1(9Z)/26:0); CL(10:0/14:0/14:1(9Z)/26:1(11Z)); CL(10:0/14:0/14:1(9Z)/26:1(9Z)); CL(10:0/14:0/14:1(9Z)/28:0); CL(10:0/14:0/14:1(9Z)/28:1(11Z)); CL(10:0/14:0/14:1(9Z)/28:1(9Z)); CL(10:0/14:0/14:1(9Z)/30:0); CL(10:0/14:0/15:0/23:1(11Z)); CL(10:0/14:0/15:0/23:1(9Z)); CL(10:0/14:0/15:0/25:0); CL(10:0/14:0/15:0/25:1(11Z)); CL(10:0/14:0/15:0/25:1(9Z)); CL(10:0/14:0/15:0/27:0); CL(10:0/14:0/15:0/27:1(11Z)); CL(10:0/14:0/15:0/27:1(9Z)); CL(10:0/14:0/15:0/29:0); CL(10:0/14:0/15:1(11Z)/23:1(11Z)); CL(10:0/14:0/15:1(11Z)/23:1(9Z)); CL(10:0/14:0/15:1(11Z)/25:0); CL(10:0/14:0/15:1(11Z)/25:1(11Z)); CL(10:0/14:0/15:1(11Z)/25:1(9Z)); CL(10:0/14:0/15:1(11Z)/27:0); CL(10:0/14:0/15:1(11Z)/27:1(11Z)); CL(10:0/14:0/15:1(11Z)/27:1(9Z)); CL(10:0/14:0/15:1(11Z)/29:0); CL(10:0/14:0/15:1(9Z)/23:1(11Z)); CL(10:0/14:0/15:1(9Z)/23:1(9Z)); CL(10:0/14:0/15:1(9Z)/25:0); CL(10:0/14:0/15:1(9Z)/25:1(11Z)); CL(10:0/14:0/15:1(9Z)/25:1(9Z)); CL(10:0/14:0/15:1(9Z)/27:0); CL(10:0/14:0/15:1(9Z)/27:1(11Z)); CL(10:0/14:0/15:1(9Z)/27:1(9Z)); CL(10:0/14:0/15:1(9Z)/29:0); CL(10:0/14:0/16:0/18:0); CL(10:0/14:0/16:0/20:0); CL(10:0/14:0/16:0/20:1(11Z)); CL(10:0/14:0/16:0/20:1(13Z)); CL(10:0/14:0/16:0/22:0); CL(10:0/14:0/16:0/22:1(11Z)); CL(10:0/14:0/16:0/22:1(9Z)); CL(10:0/14:0/16:0/24:0); CL(10:0/14:0/16:0/24:1(11Z)); CL(10:0/14:0/16:0/24:1(9Z)); CL(10:0/14:0/16:0/26:0); CL(10:0/14:0/16:0/26:1(11Z)); CL(10:0/14:0/16:0/26:1(9Z)); CL(10:0/14:0/16:0/28:0); CL(10:0/14:0/16:0/28:1(11Z)); CL(10:0/14:0/16:0/28:1(9Z)); CL(10:0/14:0/16:0/30:0); CL(10:0/14:0/16:1(11Z)/20:0); CL(10:0/14:0/16:1(11Z)/20:1(11Z)); CL(10:0/14:0/16:1(11Z)/20:1(13Z)); CL(10:0/14:0/16:1(11Z)/22:0); CL(10:0/14:0/16:1(11Z)/22:1(11Z)); CL(10:0/14:0/16:1(11Z)/22:1(9Z)); CL(10:0/14:0/16:1(11Z)/24:0); CL(10:0/14:0/16:1(11Z)/24:1(11Z)); CL(10:0/14:0/16:1(11Z)/24:1(9Z)); CL(10:0/14:0/16:1(11Z)/26:0); CL(10:0/14:0/16:1(11Z)/26:1(11Z)); CL(10:0/14:0/16:1(11Z)/26:1(9Z)); CL(10:0/14:0/16:1(11Z)/28:0); CL(10:0/14:0/16:1(11Z)/28:1(11Z)); CL(10:0/14:0/16:1(11Z)/28:1(9Z)); CL(10:0/14:0/16:1(11Z)/30:0); CL(10:0/14:0/16:1(9Z)/20:0); CL(10:0/14:0/16:1(9Z)/20:1(11Z)); CL(10:0/14:0/16:1(9Z)/20:1(13Z)); CL(10:0/14:0/16:1(9Z)/22:0); CL(10:0/14:0/16:1(9Z)/22:1(11Z)); CL(10:0/14:0/16:1(9Z)/22:1(9Z)); CL(10:0/14:0/16:1(9Z)/24:0); CL(10:0/14:0/16:1(9Z)/24:1(11Z)); CL(10:0/14:0/16:1(9Z)/24:1(9Z)); CL(10:0/14:0/16:1(9Z)/26:0); CL(10:0/14:0/16:1(9Z)/26:1(11Z)); CL(10:0/14:0/16:1(9Z)/26:1(9Z)); CL(10:0/14:0/16:1(9Z)/28:0); CL(10:0/14:0/16:1(9Z)/28:1(11Z)); CL(10:0/14:0/16:1(9Z)/28:1(9Z)); CL(10:0/14:0/16:1(9Z)/30:0); CL(10:0/14:0/18:0/18:0); CL(10:0/14:0/18:0/18:1(11Z)); CL(10:0/14:0/18:0/18:1(9Z)); CL(10:0/14:0/18:0/20:0); CL(10:0/14:0/18:0/20:1(11Z)); CL(10:0/14:0/18:0/20:1(13Z)); CL(10:0/14:0/18:0/22:0); CL(10:0/14:0/18:0/22:1(11Z)); CL(10:0/14:0/18:0/22:1(9Z)); CL(10:0/14:0/18:0/24:0); CL(10:0/14:0/18:0/24:1(11Z)); CL(10:0/14:0/18:0/24:1(9Z)); CL(10:0/14:0/18:0/26:0); CL(10:0/14:0/18:0/26:1(11Z)); CL(10:0/14:0/18:0/26:1(9Z)); CL(10:0/14:0/18:0/28:0); CL(10:0/14:0/18:0/28:1(11Z)); CL(10:0/14:0/18:0/28:1(9Z)); CL(10:0/14:0/18:0/30:0); CL(10:0/14:0/18:1(11Z)/18:1(11Z)); CL(10:0/14:0/18:1(11Z)/18:1(9Z)); CL(10:0/14:0/18:1(11Z)/20:0); CL(10:0/14:0/18:1(11Z)/20:1(11Z)); CL(10:0/14:0/18:1(11Z)/20:1(13Z)); CL(10:0/14:0/18:1(11Z)/22:0); CL(10:0/14:0/18:1(11Z)/22:1(11Z)); CL(10:0/14:0/18:1(11Z)/22:1(9Z)); CL(10:0/14:0/18:1(11Z)/24:0); CL(10:0/14:0/18:1(11Z)/24:1(11Z)); CL(10:0/14:0/18:1(11Z)/24:1(9Z)); CL(10:0/14:0/18:1(11Z)/26:0); CL(10:0/14:0/18:1(11Z)/26:1(11Z)); CL(10:0/14:0/18:1(11Z)/26:1(9Z)); CL(10:0/14:0/18:1(11Z)/28:0); CL(10:0/14:0/18:1(11Z)/28:1(11Z)); CL(10:0/14:0/18:1(11Z)/28:1(9Z)); CL(10:0/14:0/18:1(11Z)/30:0); CL(10:0/14:0/18:1(9Z)/18:1(11Z)); CL(10:0/14:0/18:1(9Z)/18:1(9Z)); CL(10:0/14:0/18:1(9Z)/20:0); CL(10:0/14:0/18:1(9Z)/20:1(11Z)); CL(10:0/14:0/18:1(9Z)/20:1(13Z)); CL(10:0/14:0/18:1(9Z)/22:0); CL(10:0/14:0/18:1(9Z)/22:1(11Z)); CL(10:0/14:0/18:1(9Z)/22:1(9Z)); CL(10:0/14:0/18:1(9Z)/24:0); CL(10:0/14:0/18:1(9Z)/24:1(11Z)); CL(10:0/14:0/18:1(9Z)/24:1(9Z)); CL(10:0/14:0/18:1(9Z)/26:0)